# LexA regulon

Organism: Bacillus subtilis subsp. subtilis str. 168
Source: CollecTF

Repressed targets (30):
- ybaK (BSU01520), hypothetical protein: site AGAACATTTGTTCC at NC_000964.3:155970-155983, Consensus search, DNA-array expression analysis, EMSA, PMID 16267290
Operon BSU05630 to BSU05650
  - dinB (BSU05630), nuclease inhibitor: site AGAACTCATGTTCG at NC_000964.3:608806-608819, Consensus search, DNA-array expression analysis, EMSA, PMID 16267290; site CGAACATGAGTTCT at NC_000964.3:608806-608819, Consensus search, DNA-array expression analysis, EMSA, PMID 16267290
  - ydgH (BSU05650), putative membrane component
Operon BSU06060 to BSU06070
  - bsuMA (BSU06060), DNA-methyltransferase (cytosine-specific); prophage 3 region: site AGAACATTCGTTCT at NC_000964.3:655159-655172, Consensus search, DNA-array expression analysis, EMSA, PMID 16267290
  - bsuMB (BSU06070), DNA-methyltransferase (cytosine-specific); defective prophage 3
Operon BSU06610 to BSU06630
  - pcrA (BSU06610), ATP-dependent DNA helicase: site AGAACGTATGTTTT at NC_000964.3:719335-719348, Consensus search, DNA-array expression analysis, EMSA, PMID 16267290
  - ligA (BSU06620), DNA ligase (NAD-dependent)
  - yerH (BSU06630), putative lipoprotein
- yhaZ (BSU09810), hypothetical protein: site AGAACGTACATTCC at NC_000964.3:1056255-1056268, Consensus search, DNA-array expression analysis, EMSA, PMID 16267290
Operon BSU09910 to BSU09920
  - yhaO (BSU09910), putative DNA repair exonuclease: site AGAACGTGCATTCG at NC_000964.3:1064783-1064796, Consensus search, DNA-array expression analysis, EMSA, PMID 16267290
  - sbcE (BSU09920), ATPase involved in DNA double strand break repair and recombination
Operon BSU10470 to BSU10480
  - yhjD (BSU10470), hypothetical protein: site AGAACAAACGTTCC at NC_000964.3:1121419-1121432, Consensus search, DNA-array expression analysis, EMSA, PMID 16267290; site GGAACGTTTGTTCT at NC_000964.3:1121419-1121432, Consensus search, DNA-array expression analysis, EMSA, PMID 16267290
  - yhjE (BSU10480), putative integral membrane protein
- ykzR (BSU13799), pseudo: site CGAACGTATGTTTG at NC_000964.3:1447127-1447140, Consensus search, DNA-array expression analysis, EMSA, PMID 16267290
- recA (BSU16940), multifunctional SOS repair factor: site CGAATATGCGTTCG at NC_000964.3:1764559-1764572, Consensus search, DNA-array expression analysis, EMSA, PMID 16267290
- aprX (BSU17260), alkaline serine protease: site CGAACAAACGTTCT at NC_000964.3:1862878-1862891, Consensus search, DNA-array expression analysis, EMSA, PMID 16267290
Operon BSU17850 to BSU17870
  - lexA (BSU17850), transcriptional repressor of the SOS regulon: site GGAATGTTTGTTCG at NC_000964.3:1918381-1918394, Consensus search, DNA-array expression analysis, EMSA, PMID 16267290; site CGAACAAACGTTTC at NC_000964.3:1918344-1918357, Consensus search, DNA-array expression analysis, EMSA, PMID 16267290; site CGAACCTATGTTTG at NC_000964.3:1918315-1918328, Consensus search, DNA-array expression analysis, EMSA, PMID 16267290
  - dinK (BSU17860), cell division inhibitor
  - dinL (BSU17870), putative site-specific recombinase, resolvase
Operon BSU18090 to BSU18100
  - parE (BSU18090), subunit B of DNA topoisomerase IV (ATP-dependent): site CAAACATACGTTCT at NC_000964.3:1933258-1933271, Consensus search, DNA-array expression analysis, EMSA, PMID 16267290
  - parC (BSU18100), subunit A of DNA topoisomerase IV (ATP-dependent)
- polYB (BSU23710), Y family DNA polymerase V bypassing lesions during replication: site CGAACATACTTTCG at NC_000964.3:2465843-2465856, Consensus search, DNA-array expression analysis, EMSA, PMID 16267290; site CGAACATAAGTTCT at NC_000964.3:2465815-2465828, Consensus search, DNA-array expression analysis, EMSA, PMID 16267290
Operon BSU23710 to BSU23700
  - yqjX (BSU23700), hypothetical protein
Operon BSU27740 to BSU27730
  - ruvA (BSU27740), Holliday junction DNA helicase: site CGAACATATGTTAA at NC_000964.3:2836835-2836848, Consensus search, DNA-array expression analysis, EMSA, PMID 16267290
  - ruvB (BSU27730), Holliday junction DNA helicase, ATP-dependent component
- uvrC (BSU28490), excinuclease ABC (subunit C): site AAAACAAACGTTCG at NC_000964.3:2912933-2912946, Consensus search, DNA-array expression analysis, EMSA, PMID 16267290
Operon BSU35170 to BSU35160
  - uvrB (BSU35170), excinuclease ABC (subunit B): site CGAACTTTAGTTCG at NC_000964.3:3615009-3615022, Consensus search, DNA-array expression analysis, EMSA, PMID 16267290
  - uvrA (BSU35160), excinuclease ABC (subunit A)
- tagC (BSU35770), putative polyglycerol phosphate assembly and export protein (teichoic acid biosynthesis): site AGAACAAGTGTTCT at NC_000964.3:3683340-3683353, Consensus search, DNA-array expression analysis, EMSA, PMID 16267290; site CGAACGTATGTTTG at NC_000964.3:3683370-3683383, Consensus search, DNA-array expression analysis, EMSA, PMID 16267290
- vpr (BSU38090), extracellular serine protease: site CGAACGTATATTCC at NC_000964.3:3907654-3907667, Consensus search, DNA-array expression analysis, EMSA, PMID 16267290

Regulator gene: P31080, transcriptional repressor of the SOS regulon
